Curated chemical-gene interactions, Comparative Toxicogenomics Database
Organism: Mus musculus

Interactions in context:
- the compound inhibits the reaction [CNTF protein results in increased activity of STAT3 protein] (PMID 15748169)
- [Isoflurane co-treated with the compound] affects the expression of GABRA4 mRNA (PMID 16733821)
- GRIN2A protein affects the susceptibility to [the compound co-treated with Sevoflurane] (PMID 15731593)
- REN2 protein affects the abundance of the compound (PMID 12512695)

Compound: Nitrous Oxide (MeSH D009609)
